Organism: Homo sapiens

Regulation collected from pathway and interaction resources:
- EZH2 (Histone-lysine N-methyltransferase EZH2) represses transcription of [this gene product] [TransmiR; PMID 25264103, 25542019, 25595591]
- ZEB1 (Zinc finger E-box-binding homeobox 1) represses transcription of [this gene product] [TransmiR; PMID 18829540, 22908280, 25178837]
- GRHL2 (Grainyhead-like protein 2 homolog) induces transcription of [this gene product] [TransmiR; PMID 26887977, 26933170]
- HDAC4 (Histone deacetylase 4) activates (majority of sources) or inhibits [this gene product] [TransmiR; PMID 21837748, 24830600]
- SNAI2 (Zinc finger protein SNAI2) represses transcription of [this gene product] [TransmiR; PMID 22370643, 23447531]
- SP1 (Transcription factor Sp1) activates (majority of sources) or inhibits [this gene product] [TransmiR; PMID 24627491, 27550813]
- TP73 (Tumor protein p73) induces transcription of [this gene product] [TransmiR; PMID 21917857, 25972084]
- ZEB2 (Zinc finger E-box-binding homeobox 2) represses transcription of [this gene product] [TransmiR; PMID 18829540, 22908280]
- AKT2 (RAC-beta serine/threonine-protein kinase) regulates transcription of [this gene product] [TransmiR; PMID 22809628]
- ASCL2 (Achaete-scute homolog 2) represses transcription of [this gene product] [TransmiR; PMID 25371200]
- BMP4 (Bone morphogenetic protein 4) induces transcription of [this gene product] [TransmiR; PMID 20621051]
- DNMT1 (DNA (cytosine-5)-methyltransferase 1) represses transcription of [this gene product] [TransmiR; PMID 25595591]
- EED (Polycomb protein EED) represses transcription of [this gene product] [TransmiR; PMID 25264103]
- FOXF2 (Forkhead box protein F2) represses transcription of [this gene product] [TransmiR; PMID 25798833]
- FOXM1 (Forkhead box protein M1) represses transcription of [this gene product] [TransmiR; PMID 24918286]
- FUS (RNA-binding protein FUS) induces transcription of [this gene product] [TransmiR; PMID 25004804]
- GATA3 (Trans-acting T-cell-specific transcription factor GATA-3) represses transcription of [this gene product] [TransmiR; PMID 21403400]
- GEMIN2 (Gem-associated protein 2) represses transcription of [this gene product] [TransmiR; PMID 18829540]
- HDAC1 (Histone deacetylase 1) represses transcription of [this gene product] [TransmiR; PMID 25279705]
- HDAC2 (Histone deacetylase 2) represses transcription of [this gene product] [TransmiR; PMID 23975430]
- HNF4A (Hepatocyte nuclear factor 4-alpha) induces transcription of [this gene product] [TransmiR; PMID 24766136]
- JUN (Transcription factor Jun) represses transcription of [this gene product] [TransmiR; PMID 27550813]
- KDM5B (Lysine-specific demethylase 5B) represses transcription of [this gene product] [TransmiR; PMID 23759590]
- KLF4 (Krueppel-like factor 4) induces transcription of [this gene product] [TransmiR; PMID 26341629]
- KLF5 (Krueppel-like factor 5) induces transcription of [this gene product] [TransmiR; PMID 24126055]
- MYB (Transcriptional activator Myb) induces transcription of [this gene product] [TransmiR; PMID 24067373]
- NFKB1 (Nuclear factor NF-kappa-B p105 subunit) induces transcription of [this gene product] [TransmiR; PMID 23565224]
- PELP1 (Proline-, glutamic acid- and leucine-rich protein 1) represses transcription of [this gene product] [TransmiR; PMID 23975430]
- SCAF11 (Protein SCAF11) represses transcription of [this gene product] [TransmiR; PMID 18829540]
- SIX1 (Homeobox protein SIX1) represses transcription of [this gene product] [TransmiR; PMID 22286765]
- SMAD3 (SMAD family member 3) induces transcription of [this gene product] [TransmiR; PMID 22020340]
- SNAI1 (Zinc finger protein SNAI1) represses transcription of [this gene product] [TransmiR; PMID 25178837]
- TGFB1 (Transforming growth factor beta-1 proprotein) represses transcription of [this gene product] [TransmiR; PMID 18698484]
- TP53 (Cellular tumor antigen p53) induces transcription of [this gene product] [TransmiR; PMID 21518799]
- TP63 (Tumor protein 63) induces transcription of [this gene product] [TransmiR; PMID 21917857]
- TWIST1 (Twist-related protein 1) represses transcription of [this gene product] [TransmiR; PMID 20473948]

Target: hsa-miR-200a-3p
Identifier: MIMAT0000682